FXYD5 (Homo sapiens): relations recorded in Comparative Toxicogenomics Database
This database curates links between chemicals and genes. Its gene-to-gene pairs are inferred by rule, often only because both genes are linked to the same chemical, so the cited papers may not show a direct effect.

FXYD5 has its expression controlled by INS [PMID 28628672]; NOG [PMID 27188386]; TGFB1 [PMID 30165855].
FXYD5 is affected by (-)-epigallocatechin 3-gallate [PMID 22079256]; 17beta-estradiol [PMID 30165855]; 2-palmitoylglycerol [PMID 37199045]; 3-isobutyl-1-methyl-7H-xanthine [PMID 28628672]; 5-aza-2'-deoxycytidine [PMID 23300844]; CGP 52608 [PMID 28238834]; O-methyleugenol [PMID 32234424]; Rosiglitazone [PMID 25572481]; aflatoxin B1 [PMID 20106945]; all-trans-retinoic acid [PMID 33167477]; benzo[a]pyrene [PMID 22228805, 32234424, 32417428]; bis(2-ethylhexyl) phthalate [PMID 31163220]; bisphenol A [PMID 28628672]; butan-1-ol [PMID 29432896]; cadmium atom [PMID 29741670, 35301059]; carbamazepine [PMID 25979313]; cisplatin [PMID 23300844]; copper(II) sulfate [PMID 19549813]; cyclosporin A [PMID 20106945, 25562108]; dexamethasone [PMID 28628672]; disodium selenite [PMID 18175754]; dorsomorphin [PMID 27188386]; doxorubicin [PMID 29803840]; entinostat [PMID 26272509, 27188386]; gold molecular entity [PMID 34973136].
FXYD5 is affected by hydralazine [PMID 17183730]; indometacin [PMID 28628672]; lead(0) [PMID 28903495]; lipopolysaccharide [PMID 35953652]; lithium chloride [PMID 23527032]; nickel atom [PMID 24768652, 25583101]; paracetamol [PMID 29067470]; potassium chromate [PMID 22079256]; quercetin [PMID 21632981]; sevoflurane [PMID 35953652]; sunitinib [PMID 31533062]; tert-butyl hydroperoxide [PMID 14729362, 15003993, 15336504]; trichostatin A [PMID 24935251, 26272509, 27188386]; troglitazone [PMID 25572481]; valproic acid [PMID 17183730, 26272509, 27188386, 28001369].
FXYD5 is in a complex with RORA.